Metabolic network related to NADPH production
Cytosolic NADPH Homeostasis in Glucose-starved Procyclic Trypanosoma brucei Relies on Malic Enzyme and the Pentose Phosphate Pathway Fed by Gluconeogenic Flux. Stefan Allmann, et al. J Biol Chem. 2013 Jun 21;288(25):18494-18505. PMC3689991, F1

Metabolic network related to NADPH production. Black arrows indicate enzymatic steps of glucose and proline metabolism of procyclic trypanosomes grown in glucose-rich conditions, whereas white arrows correspond to proline metabolism in the absence of glucose (). Dashed arrows symbolize steps for which no evidence of flux is available. The proposed NADH/NADPH converting cycle or transhydrogenase-like shunt is indicated by green arrows. For simplification, only NADP+/NADPH and NAD+/NADH involved in the putative transhydrogenase-like shunt are shown. Excreted end products of glucose and proline metabolism are indicated by a black background. The pools of metabolites shared by different subcellular compartments are indicated by gray areas. Experimental evidence for most of the intracellular transmembrane translocation is missing. The abbreviations used are: α-KG, α-ketoglutarate; 1,3-BPGA, 1,3-bisphosphoglycerate; 3-PGA, 3-phosphoglycerate; DHAP, dihydroxyacetone phosphate; Fum, fumarate; GAP, glyceraldehyde 3-phosphate; Mal, malate; Oxac, oxaloacetate; Pyr, pyruvate; R5P, ribulose 5-phosphate; Suc, succinate; Suc-CoA, succinyl-CoA. Key enzymes are: 1, glucose-6-phosphate dehydrogenase; 2, 6-phosphogluconate dehydrogenase; 3, glucose-6-phosphate isomerase; 4a, phosphofructokinase; 4b, fructose-1,6-bisphosphatase; 5, aldolase; 6, triose phosphate isomerase; 7, glyceraldehyde-3-phosphate dehydrogenase; 8, cytosolic phosphoglycerate kinase; 9, phosphoglycerate mutase; 10, enolase; 11, pyruvate kinase; 12, pyruvate phosphate dikinase; 13, phosphoenolpyruvate carboxykinase; 14, glycosomal malate dehydrogenase; 15, cytosolic and glycosomal fumarase; 16, glycosomal NADH-dependent fumarate reductase; 17, cytosolic malic enzyme; 18, mitochondrial malic enzyme; 19, mitochondrial fumarase; 20a, mitochondrial NADH-dependent fumarate reductase; 20b, succinate dehydrogenase; 21, succinyl-CoA synthetase; 22, α-ketoglutarate dehydrogenase.
